Organism: Homo sapiens

Components:
BMI1 (Polycomb complex protein BMI-1, UniProt P35226)
RING1 (E3 ubiquitin-protein ligase RING1, UniProt Q06587)
PHC2 (Polyhomeotic-like protein 2, UniProt Q8IXK0)
CBX8 (Chromobox protein homolog 8, UniProt Q9HC52)

EC: 2.3.2.27
Evidence: biological system reconstruction evidence based on inference from background scientific knowledge used in manual assertion (ECO:0005547)
References: PMID 28087428, PMID 33202645, PMID 34009336, PMID 34592789, PMID 34680880

Complex: Polycomb repressive complex 1, RING1-PCGF4-CBX8-PHC2 variant
Complex Portal accession: CPX-7517
Also called: RING1A-BMI1-CBX8-PHC2 complex; cPRC1.4 complex; Canonical PRC1 complex

E3 ubiquitin-protein ligase that acts as a transcriptional repressor by mediating the monoubiquitination of Lys-119 of histone H2A, compacting chromatin, stalling RNA polymerase II and transcriptionally silencing genes. CBX8 appears to be active during mitosis and interacts with the phosphatidylinositol 3,4,5-trisphosphate 3-phosphatase and dual-specificity protein phosphatase PTEN (P60484).

Properties: The RING1 and PCGF components associate through extensive contacts between partially hydrophilic surfaces of their RING fingers, forming a heterodimeric RING ubiquitin ligase. The Ub-like motif in RING1 binds the CBX protein. Ub-like motifs of PCGF2/4 proteins bind PHC family members. PRC1 aggregates may form in a cooperativity-driven, hierarchical manner, for example through heterodimerization of RING1-RING2. MBT domain (IPR004092) proteins are often found associated with these complexes.

Gene Ontology: chromatin (GO:0000785); heterochromatin formation (GO:0031507); PRC1 complex (GO:0035102); negative regulation of DNA-templated transcription (GO:0045892); histone ubiquitin ligase activity (H2A-K119 specific) (GO:0140862)